Organism: Homo sapiens

Steps (the source gives no order; links and order are inferred where one step's product is used by another):

1. Transport
Equation: cytochrome C (CYCS) → cytochrome C (CYCS) [cytoplasm]
Activators (+): the process response to stress
Inhibitors (-): BCL-2 (BCL2) | HSP27/HSP27/HSP27/HSP27/HSP27/HSP27/HSP27/HSP27
Where:
  HSP27/HSP27/HSP27/HSP27/HSP27/HSP27/HSP27/HSP27 = complex of 8 HSP27 (HSPB1)
Followed by: step 2, step 10

2. Complex assembly
Equation: cytochrome C (CYCS) [cytoplasm] + HSP27/HSP27/HSP27/HSP27/HSP27/HSP27/HSP27/HSP27 → HSP27/HSP27/HSP27/HSP27/HSP27/HSP27/HSP27/HSP27/Cytochrome C
Where:
  HSP27/HSP27/HSP27/HSP27/HSP27/HSP27/HSP27/HSP27/Cytochrome C = complex of cytochrome C (CYCS), 8 HSP27 (HSPB1)

3.
Equation: MAPKAPK3 → MAPKAPK3 {active}
Catalysed by: TNF-alpha [extracellular region] | IL-1 (IL1A) [extracellular region]
Activators (+): the process response to stress
Followed by: step 4

4.
Equation: HSP27/HSP27/HSP27/HSP27/HSP27/HSP27/HSP27/HSP27 → HSP27/HSP27
Catalysed by: MAPKAPK3 {active}
Where:
  HSP27/HSP27 = complex of 2 HSP27 (HSPB1)
Followed by: step 13, step 7, cell survival

5.
Equation: MAPKAPK2 → MAPKAPK2 {active}
Catalysed by: IL-1 (IL1A) [extracellular region] | TNF-alpha [extracellular region]
Activators (+): the process response to stress
Followed by: step 6

6.
Equation: HSP27/HSP27/HSP27/HSP27/HSP27/HSP27/HSP27/HSP27 → HSP27/HSP27
Catalysed by: MAPKAPK2 {active}
Followed by: step 13, step 7, cell survival

7. Complex assembly
Equation: HSP27/HSP27 → HSP27 (HSPB1)
Followed by: step 8

8. Complex assembly
Equation: Actin (ACTA1) + HSP27 (HSPB1) → HSP27/Actin
Where:
  HSP27/Actin = complex of Actin (ACTA1), HSP27 (HSPB1)

9. Complex assembly
Equation: Caspase 9 (CASP9) + Apaf-1 (APAF1) [cytoplasm] → Apaf-1/Caspase 9
Where:
  Apaf-1/Caspase 9 = complex of Caspase 9 (CASP9), Apaf-1 (APAF1)
Followed by: step 10

10.
Equation: Apaf-1/Caspase 9 → Apaf-1/Caspase 9 {active}
Catalysed by: cytochrome C (CYCS) [cytoplasm]
Where:
  Apaf-1/Caspase 9 {active} = complex of Caspase 9 (CASP9), Apaf-1 (APAF1)
Followed by: step 11

11.
Equation: Caspase 3 (CASP3) → Caspase 3 (active) (CASP3)
Catalysed by: Apaf-1/Caspase 9 {active}
Followed by: degradation

12. Complex assembly
Equation: FAS L (FASLG) [extracellular region] + FAS → FAS L/FAS
Where:
  FAS L/FAS = complex of FAS L (FASLG), FAS
Followed by: step 13

13. Complex assembly
Equation: DAXX + FAS L/FAS → FAS L/FAS/DAXX
Inhibitors (-): HSP27/HSP27
Where:
  FAS L/FAS/DAXX = complex of DAXX, FAS L (FASLG), FAS

14.
Outputs: ROS {active}
Activators (+): the process response to stress
Where:
  ROS {active} = ROS
Followed by: necrosis

15.
Equation: gamma-l-glutamyl-l-cysteinyl-glycine → gamma-l-glutamyl-l-cysteinyl-glycine {active}
Catalysed by: HSP27/HSP27/HSP27/HSP27/HSP27/HSP27/HSP27/HSP27
Where:
  gamma-l-glutamyl-l-cysteinyl-glycine {active} = gamma-l-glutamyl-l-cysteinyl-glycine
Followed by: degradation

Participating genes (14): ACTA1, APAF1, BCL2, CASP3, CASP9, CYCS, DAXX, FAS, FASLG, HSPB1, IL1A, MAPKAPK2, MAPKAPK3, TNF

These steps make up the pathway: stress induction of hsp regulation
BioCarta (as imported by the Pathway Interaction Database) hsp27pathway

Outcomes:
- necrosis: activators (+): ROS {active}
- cell survival: activators (+): HSP27/HSP27
- degradation: activators (+): gamma-l-glutamyl-l-cysteinyl-glycine {active}